Pathway: fatty acid beta-oxidation
Organism: Pseudomonas paraeruginosa (strain DSM 24068 / PA7) (Pseudomonas aeruginosa (strain PA7))

Class: Lipid metabolism

Member: 3-ketoacyl-CoA thiolase, gene fadA (PSPA7_2146), UniProt A6V383, EC 2.3.1.16
  an acyl-CoA + acetyl-CoA = a 3-oxoacyl-CoA + CoA [RHEA:21564]
  Location: Cytoplasm
  Evidence for the pathway: by sequence model
Member: Fatty acid oxidation complex subunit alpha, gene fadB (PSPA7_2145), UniProt A6V382, EC 4.2.1.17, 5.1.2.3, 5.3.3.8, 1.1.1.35
  a (3S)-3-hydroxyacyl-CoA + NAD(+) = a 3-oxoacyl-CoA + NADH + H(+) [RHEA:22432]
  a (3S)-3-hydroxyacyl-CoA = a (2E)-enoyl-CoA + H2O [RHEA:16105]
  a 4-saturated-(3S)-3-hydroxyacyl-CoA = a (3E)-enoyl-CoA + H2O [RHEA:20724]
  (3S)-3-hydroxybutanoyl-CoA = (3R)-3-hydroxybutanoyl-CoA [RHEA:21760]
  a (3Z)-enoyl-CoA = a 4-saturated (2E)-enoyl-CoA [RHEA:45900]
  a (3E)-enoyl-CoA = a 4-saturated (2E)-enoyl-CoA [RHEA:45228]
  Evidence for the pathway: by sequence model
